Curated chemical-gene interactions, Comparative Toxicogenomics Database
Organism: Rattus norvegicus

Effects on cell and tissue processes:
- the compound inhibits the reaction [[[IL17A protein co-treated with Freund's Adjuvant] results in increased cellular response to DNA damage stimulus] which results in increased abundance of Bromodeoxyuridine], in Synoviocytes, Cells, Cultured (PMID 32044269)

Compound: NSC 74859 (MeSH C520337)
